References for The bis-Diol Anion Channel (BD-AC) Family (TC 1.D.98)
============================================================

Gale, P.A., J.T. Davis, and R. Quesada. (2017). Anion transport and supramolecular medicinal chemistry. Chem Soc Rev 46: 2497-2519.
Saha, T., A. Gautam, A. Mukherjee, M. Lahiri, and P. Talukdar. (2016). Chloride Transport through Supramolecular Barrel-Rosette Ion Channels: Lipophilic Control and Apoptosis-Inducing Activity. J. Am. Chem. Soc. 138: 16443-16451.